RHEA:49972: (5Z,8Z,11Z,14Z)-eicosatetraenoate + reduced [NADPH--hemoprotein reductase] + O2 = 16-hydroxy-(5Z,8Z,11Z,14Z)-eicosatetraenoate + oxidized [NADPH--hemoprotein reductase] + H2O + H(+)

Participants:
- (5Z,8Z,11Z,14Z)-eicosatetraenoate [arachidonate]: CHEBI:32395; formula C20H31O2, charge -1; SMILES CCCCC/C=C\C/C=C\C/C=C\C/C=C\CCCC(=O)[O-]
- reduced [NADPH--hemoprotein reductase]: GENERIC:11964; reactive part FMNH2 (CHEBI:57618)
- O2 [dioxygen]: CHEBI:15379; formula O2, charge 0; SMILES O=O
- 16-hydroxy-(5Z,8Z,11Z,14Z)-eicosatetraenoate [16-HETE(1−)]: CHEBI:132019; formula C20H31O3, charge -1; SMILES CCCCC(O)/C=C\C/C=C\C/C=C\C/C=C\CCCC(=O)[O-]
- oxidized [NADPH--hemoprotein reductase]: GENERIC:11965; reactive part FMN (CHEBI:58210)
- H2O [water]: CHEBI:15377; formula H2O, charge 0; SMILES O
- H(+) [hydron]: CHEBI:15378; formula H, charge 1; SMILES [H+]
Reaction SMILES (left to right): CCCCC/C=C\C/C=C\C/C=C\C/C=C\CCCC(=O)[O-].CC1=C(C)C=C2C(=C1)NC1=C(NC(=O)NC1=O)N2C[C@H](O)[C@H](O)[C@H](O)COP(=O)([O-])[O-].O=O>>CCCCC(O)/C=C\C/C=C\C/C=C\C/C=C\CCCC(=O)[O-].CC1=C(C)C=C2C(=C1)/N=C1/C(=O)[N-]C(=O)N=C1N2C[C@H](O)[C@H](O)[C@H](O)COP(=O)([O-])[O-].[H]O[H].[H+]
Status: approved, chemically balanced.
General form of 2 reaction(s):
- (5Z,8Z,11Z,14Z)-eicosatetraenoate + reduced [NADPH--hemoprotein reductase] + O2 = 16(R)-hydroxy-(5Z,8Z,11Z,14Z)-eicosatetraenoate + oxidized [NADPH--hemoprotein reductase] + H2O + H(+) (RHEA:53308)
- (5Z,8Z,11Z,14Z)-eicosatetraenoate + reduced [NADPH--hemoprotein reductase] + O2 = 16(S)-hydroxy-(5Z,8Z,11Z,14Z)-eicosatetraenoate + oxidized [NADPH--hemoprotein reductase] + H2O + H(+) (RHEA:53312)

Enzymes curated in Swiss-Prot (12 proteins, 12 organisms):
- Homo sapiens (Human): CYP1A1, Cytochrome P450 1A1 (P04798; physiological direction left-to-right; experimental; PMID:15041462)
- Balaenoptera acutorostrata (Common minke whale) (Balaena rostrata): CYP1A1, Cytochrome P450 1A1 (Q3LFU0; physiological direction left-to-right; by similarity)
- Canis lupus familiaris (Dog) (Canis familiaris): CYP1A1, Cytochrome P450 1A1 (P56590; physiological direction left-to-right; by similarity)
- Cavia porcellus (Guinea pig): CYP1A1, Cytochrome P450 1A1 (Q06367; physiological direction left-to-right; by similarity)
- Felis catus (Cat) (Felis silvestris catus): CYP1A1, Cytochrome P450 1A1 (Q5KQT7; physiological direction left-to-right; by similarity)
- Macaca fascicularis (Crab-eating macaque) (Cynomolgus monkey): CYP1A1, Cytochrome P450 1A1 (P33616; physiological direction left-to-right; by similarity)
- Macaca mulatta (Rhesus macaque): CYP1A1, Cytochrome P450 1A1 (Q6GUR1; physiological direction left-to-right; by similarity)
- Mesocricetus auratus (Golden hamster): CYP1A1, Cytochrome P450 1A1 (Q00557; physiological direction left-to-right; by similarity)
- Mus musculus (Mouse): Cyp1a1, Cytochrome P450 1A1 (P00184; physiological direction left-to-right; by similarity)
- Oryctolagus cuniculus (Rabbit): CYP1A1, Cytochrome P450 1A1 (P05176; physiological direction left-to-right; by similarity)
- Ovis aries (Sheep): CYP1A1, Cytochrome P450 1A1 (P56591; physiological direction left-to-right; by similarity)
- Rattus norvegicus (Rat): Cyp1a1, Cytochrome P450 1A1 (P00185; physiological direction left-to-right; by similarity)

Literature: PMID:15041462, PMID:9721182
